Relations of Homo sapiens CDY1B in Comparative Toxicogenomics Database, through Pathway Commons
Gene-to-gene relations here were derived automatically, often by joining two papers through a shared chemical. They need not mean that one gene acts on the other.

CDY1B is affected by CGP 52608 [PMID 28238834]; aflatoxin B1 [PMID 27153756].
CDY1B is in a complex with RORA.